acetochlor
Chrysemys picta, Comparative Toxicogenomics Database, MeSH C043377

Interactions in context:
- acetochlor inhibits the reaction [[6-fluorotestosterone co-treated with Norgestrel] binds to and results in increased activity of AR protein] (PMID 33049310)
- acetochlor binds to and results in decreased activity of ESR1 protein (PMID 33049310)
- acetochlor binds to and results in decreased activity of THRA protein (PMID 33049310)
